Organism: Bos taurus
Type: enzyme
EC: 3.1.4.4
General function: Lipid transport and metabolism
Specific function: May have a role in signal-induced cytoskeletal regulation and/or endocytosis.

Reactions
PA(16:0/16:0) => PE(16:0/16:0)
PC => Phosphatidic Acid

Associated metabolites
Choline

Protein: Phospholipase D2 (gene PLD2, UniProt Q0V8L6, BMDBP00836)